Relations of Homo sapiens EPHA8 in Comparative Toxicogenomics Database, through Pathway Commons
This database curates links between chemicals and genes. Its gene-to-gene pairs are inferred by rule, often only because both genes are linked to the same chemical, so the cited papers may not show a direct effect.

EPHA8 has its expression controlled by NOG [PMID 27188386].
EPHA8 is affected by Aflatoxin B2 alpha [PMID 30157460]; Arsenic [PMID 24525453]; BKM120 [PMID 36139627]; CGP 52608 [PMID 28238834]; DDD [PMID 28263720]; DDE [PMID 28263720]; DDT [PMID 28263720]; aldrin [PMID 28263720]; all-trans-retinoic acid [PMID 23724009]; atrazine [PMID 22378314]; benzo[a]pyrene [PMID 27901495]; benzo[e]pyrene [PMID 30157460]; bisphenol A [PMID 31601247]; bisphenol F [PMID 31601247]; dieldrin [PMID 28263720]; dorsomorphin [PMID 27188386]; endrin [PMID 28263720]; entinostat [PMID 26272509, 27188386]; ethylparaben [PMID 37690743]; fulvestrant [PMID 31601247]; hexachlorocyclohexane [PMID 28263720]; hydralazine [PMID 17183730]; methapyrilene [PMID 30157460]; niclosamide [PMID 36318118]; ponatinib [PMID 19878872].
EPHA8 is affected by simvastatin [PMID 28263720]; sotorasib [PMID 36139627]; trametinib [PMID 36139627]; triclosan [PMID 30510588]; valproic acid [PMID 17183730, 28001369, 29154799].
EPHA8 is in a complex with RORA.